FOSB (Homo sapiens): relations recorded in PhosphoSitePlus

FOSB has its phosphorylation controlled by CSNK2A1 [PMID 16687504, 17241283].